Sptssa (MGI:MGI:1913399)
Organism: Mus musculus
Type: Gene Ontology causal activity model

Annotated activities:
- Sptssa acts causally upstream of or within ceramide biosynthetic process [PMID 25691431]
- Sptssa has serine C-palmitoyltransferase activity [PMID 25691431]